Vitamin C on BBB disruptions and activation of microglia and astrocytes after cardiac surgery
Association of Vitamin C Administration with Postoperative Delirium After Cardiac Surgery with Cardiopulmonary Bypass: A Single-Center Retrospective Exploratory Cohort Study †. Yoshihide Kuribayashi, et al. J Clin Med. 2026 Jan;15(1). PMC12786835, F6

Effects of vitamin C on BBB disruptions and activation of microglia and astrocytes after cardiac surgery. Following cardiac surgery under CPB, neutrophils are activated due to systemic inflammatory response and ischemia–reperfusion. Activated neutrophils adhere to tight junctions of the BBB, as well as to pericytes and the basement membrane, releasing large amounts of inflammatory cytokines and reactive oxygen species, thereby causing BBB disruption. Through a disrupted BBB, excessive ROS and cytokines infiltrate the brain parenchyma and activate microglia and astroglia. Activated microglia and astrocytes further induce inflammatory mediators and ROS, which cause mitochondrial dysfunction and activate the apoptosis signaling pathway. These processes ultimately lead to neuronal damage. BBB, blood–brain barrier; CBP, cardiopulmonary bypass; ROS, reactive oxygen species. T-shaped lines indicate inhibition

Possible Homo sapiens genes, matched automatically to the figure's text: CPB1, IL6, TNF, IL1A, IL1B
